Pathway: peptidoglycan biosynthesis
Organism: Lactobacillus helveticus (strain DPC 4571)

Class: Cell wall biogenesis

Member: D-alanine--D-alanine ligase, gene ddl (lhv_0143), UniProt A8YWP6, EC 6.3.2.4
  2 D-alanine + ATP = D-alanyl-D-alanine + ADP + phosphate + H(+) [RHEA:11224]
  Cofactors: Mg(2+), Mn(2+)
  Location: Cytoplasm
  Evidence for the pathway: by sequence model
Member: Phospho-N-acetylmuramoyl-pentapeptide-transferase, gene mraY (lhv_0854), UniProt A8YUN7, EC 2.7.8.13
  UDP-N-acetyl-alpha-D-muramoyl-L-alanyl-gamma-D-glutamyl-L-lysyl-D-alanyl-D-alanine + di-trans,octa-cis-undecaprenyl phosphate = Mur2Ac(oyl-L-Ala-gamma-D-Glu-L-Lys-D-Ala-D-Ala)-di-trans,octa-cis-undecaprenyl diphosphate + UMP [RHEA:21920]
  Cofactors: Mg(2+)
  Location: Cell membrane; Multi-pass membrane protein
  Function: Catalyzes the initial step of the lipid cycle reactions in the biosynthesis of the cell wall peptidoglycan: transfers peptidoglycan precursor phospho-MurNAc-pentapeptide from UDP-MurNAc-pentapeptide onto the lipid carrier undecaprenyl phosphate, yielding undecaprenyl-pyrophosphoryl-MurNAc-pentapeptide, known as lipid I.
  Evidence for the pathway: by sequence model
Member: UDP-N-acetylenolpyruvoylglucosamine reductase, gene murB (lhv_0752), UniProt A8YUF1, EC 1.3.1.98
  UDP-N-acetyl-alpha-D-muramate + NADP(+) = UDP-N-acetyl-3-O-(1-carboxyvinyl)-alpha-D-glucosamine + NADPH + H(+) [RHEA:12248]
  Cofactors: FAD
  Location: Cytoplasm
  Function: Cell wall formation.
  Evidence for the pathway: by sequence model
Member: UDP-N-acetylmuramate--L-alanine ligase, gene murC (lhv_1636), UniProt A8YWG1, EC 6.3.2.8
  UDP-N-acetyl-alpha-D-muramate + L-alanine + ATP = UDP-N-acetyl-alpha-D-muramoyl-L-alanine + ADP + phosphate + H(+) [RHEA:23372]
  Location: Cytoplasm
  Evidence for the pathway: by sequence model
Member: UDP-N-acetylmuramoylalanine--D-glutamate ligase, gene murD (lhv_0855), UniProt A8YUN8, EC 6.3.2.9
  UDP-N-acetyl-alpha-D-muramoyl-L-alanine + D-glutamate + ATP = UDP-N-acetyl-alpha-D-muramoyl-L-alanyl-D-glutamate + ADP + phosphate + H(+) [RHEA:16429]
  Location: Cytoplasm
  Function: Cell wall formation. Catalyzes the addition of glutamate to the nucleotide precursor UDP-N-acetylmuramoyl-L-alanine (UMA).
  Evidence for the pathway: by sequence model
Member: UDP-N-acetylglucosamine--N-acetylmuramyl-(pentapeptide) pyrophosphoryl-undecaprenol N-acetylglucosamine transferase, gene murG (lhv_0856), UniProt A8YUN9, EC 2.4.1.227
  Mur2Ac(oyl-L-Ala-gamma-D-Glu-L-Lys-D-Ala-D-Ala)-di-trans,octa-cis-undecaprenyl diphosphate + UDP-N-acetyl-alpha-D-glucosamine = beta-D-GlcNAc-(1->4)-Mur2Ac(oyl-L-Ala-gamma-D-Glu-L-Lys-D-Ala-D-Ala)-di-trans,octa-cis-undecaprenyl diphosphate + UDP + H(+) [RHEA:23192]
  Location: Cell membrane; Peripheral membrane protein; Cytoplasmic side
  Function: Cell wall formation. Catalyzes the transfer of a GlcNAc subunit on undecaprenyl-pyrophosphoryl-MurNAc-pentapeptide (lipid intermediate I) to form undecaprenyl-pyrophosphoryl-MurNAc-(pentapeptide)GlcNAc (lipid intermediate II).
  Evidence for the pathway: by sequence model
Member: Glutamate racemase, gene murI (lhv_0449), UniProt A8YTR6, EC 5.1.1.3
  L-glutamate = D-glutamate [RHEA:12813]
  Function: Provides the (R)-glutamate required for cell wall biosynthesis.
  Evidence for the pathway: by sequence model
